unm_swuv9c (ZFIN:ZDB-GENE-150729-10)
Organism: Danio rerio
Type: Gene Ontology causal activity model

Annotated activities:
- ZDB-GENE-150729-10 acts causally upstream of or within liver development [mutant phenotype: PMID 25824031]
- ZDB-GENE-150729-10 acts causally upstream of or within digestive tract development [mutant phenotype: PMID 25824031]